Caption: The pathway for citrate production by differentiated osteoblasts for citrate incorporation into bone. Red represents the upregulated events; and the black dashed pathway represents the truncated Krebs cycle. ASP=aspartate; ASTR= aspartate transporter; MAAT=mitochondrial aspartate aminotransferase; CTP=citrate transporter protein; ZIP= zinc uptake transporter; ISF=interstitial fluid.
Paper: A review of the important central role of altered citrate metabolism during the process of stem cell differentiation. Leslie C. Costello, et al. J Regen Med Tissue Eng. 2013 May;2:1. PMC3815687, F9
Pathway figure: The pathway for citrate production by differentiated osteoblasts for citrate incorporation into bone
